chlorodifluoroacetaldehyde
Homo sapiens, Comparative Toxicogenomics Database, MeSH C072795

Chlorodifluoroacetaldehyde results in decreased activity of protein:
- ACHE (PMID 8292740)
